Triglycerides
Caenorhabditis elegans, Comparative Toxicogenomics Database, MeSH D014280

Interactions in context:
- LIPS-7 protein affects the abundance of Triglycerides (PMID 22574115)
- [LIPS-7 protein affects the abundance of Triglycerides] which affects the susceptibility to Ethanol (PMID 22574115)

Effects on cell and tissue processes:
- CEBP-1 gene mutant form inhibits the reaction [[Methylmercury Compounds results in increased positive regulation of triglyceride biosynthetic process] which results in increased abundance of Triglycerides] (PMID 31851340)
- [mesotrione results in increased positive regulation of triglyceride biosynthetic process] which results in increased abundance of Triglycerides (PMID 36914009)
- [Methylmercury Compounds results in increased positive regulation of triglyceride biosynthetic process] which results in increased abundance of Triglycerides (PMID 31851340)
- [sulcotrione results in increased positive regulation of triglyceride biosynthetic process] which results in increased abundance of Triglycerides (PMID 36914009)
- [LIPS-7 protein affects the abundance of Triglycerides] which affects response to alcohol (PMID 22574115)
- Triglycerides affects response to alcohol (PMID 22574115)
- [Methylmercury Compounds affects triglyceride metabolic process] which results in increased abundance of Triglycerides, in Body Regions (PMID 34905692)
- NRDE-2 protein affects the reaction [[Methylmercury Compounds affects triglyceride metabolic process] which results in increased abundance of Triglycerides], in Body Regions (PMID 34905692)
- PASH-1 protein affects the reaction [[Methylmercury Compounds affects triglyceride metabolic process] which results in increased abundance of Triglycerides], in Body Regions (PMID 34905692)
- [PASH-1 protein affects triglyceride metabolic process] which affects the abundance of Triglycerides, in Body Regions (PMID 34905692)
- RRF-1 protein affects the reaction [[Methylmercury Compounds affects triglyceride metabolic process] which results in increased abundance of Triglycerides], in Body Regions (PMID 34905692)
- RRF-3 protein affects the reaction [[Methylmercury Compounds affects triglyceride metabolic process] which results in increased abundance of Triglycerides], in Body Regions (PMID 34905692)
